Relations of Homo sapiens SLC39A7 in HumanCyc, through Pathway Commons
Pathway Commons derived these pairs by rule from the database's reactions. Any PMIDs belong to those reactions, and may not test the pair.

SLC39A7 controls transport of the chemical zinc(2+) [PMID 14525538].